Pathway figure: Nrf2/Wnt/immune crosstalk in oxidative stress and inflammation in PD
Paper: Nrf2/Wnt resilience orchestrates rejuvenation of glia-neuron dialogue in Parkinson's disease. Bianca Marchetti. Redox Biol. 2020 Sep;36:101664. PMC7395594, F6
Possible Homo sapiens genes, matched automatically to the figure's text: CAT, KEAP1, APC, TNF, MT-CO2, WNT5A

Caption: Nrf2/Wnt/immune crosstalk in oxidative stress and inflammation in PD. Schematic illustration of astrocyte-microglia crosstalk. Upon activation by neurotoxins, endotoxins, brain injury and ageing, macrophage/microglia produce a panel of pro-inflammatory cytokines (TNF-α and IL-1β) and chemokines (CCL3, CXCl10 and CXCL11). Up-regulation of microglial PHOX-derived ROS, iNOS-derived NO, and GSK-3β, a known regulator of NF-kB-dependent gene transcription, further exacerbates microglia reaction. Wnt5a constitutes one part of a self-perpetrating cycle, via autocrine Wnt5A/CamKII activation and paracrine stimulation of Th-1- cytokines, iNOS and COX2 [280–2282]. To restrain microglia exacerbation, up-regulation of astrocyte- Nrf2/HO-1 and Wnt1/β-catenin, mitigate the inflammatory milieu and favor a down-regulation of cytokines expression. NF-κB and the Wnt/β-catenin pathway also interact to differentially regulate inflammation, with GSK-3β playing a central role in between. While GSK-3β is a negative regulator of β-catenin, it positively regulates NF-κB by targeting IkB, the major inhibitor of NF-κB, to proteasomal degradation. On the other hand, β-catenin itself can form a complex with the p50 subunit of NF-κB, thereby preventing NF-κB transcriptional activity. Besides, HO-1 indirect modulation, Nrf2-NF-κB interplay contributes to the regulation of immune response under oxidative stress and inflammation aimed at counterbalancing the exacerbated inflammation. Then, astrocyte upregulation of Nrf2/HO-1 and Wnt1/β-catenin during oxidative stress and inflammation represent a critical regulatory level, whereby astrocytes can mitigate M1 exacerbated phenotype and the heighthened levels of proinflammatory cytokines.
